ModE-MoO42- DNA-binding transcriptional dual regulator (Transcriptional regulator ModE, modE, UniProt P0A9G8)

Organism: Escherichia coli K-12
Cofactors: Molybdate
Copies in the complex: 2

Reactions it takes part in
ModE + Molybdate => ModE-MoO42- DNA-binding transcriptional dual regulator

Function
The ModE-Mo complex acts as a repressor of the modABC operon, involved in the transport of molybdate. Upon binding molybdate, the conformation of the protein changes, promoting dimerization of ModE-Mo. The protein dimer is then competent to bind a DNA region, upstream of the modABC operon, which contains an 8-base inverted repeat 5'-TAACGTTA-3' flanked by two CAT boxes. Acts also as an enhancer of the expression of genes coding for molybdoenzymes, both directly and indirectly. ModE also interacts with tungstate.